Pathway figure: Intraductal Papillary Mucinous Carcinoma Versus Conventional Pancreatic Ductal Adenocarcinoma: A Comprehensive Review of Clinical-Pathological Features, Outcomes, and Molecular Insights
Paper: Intraductal Papillary Mucinous Carcinoma Versus Conventional Pancreatic Ductal Adenocarcinoma: A Comprehensive Review of Clinical-Pathological Features, Outcomes, and Molecular Insights. Léo Mas, et al. Int J Mol Sci. 2021 Jul;22(13):6756. PMC8268881, F4
Automatic matches of the figure's words to Homo sapiens gene names (unchecked): GNAS, CDX2, KRAS, PTEN, RNF43, SMAD4, CDKN2A, TP53
Automatic matches of the figure's words to Mus musculus gene names (unchecked): Gnas, Cdx2, Kras, Pten, Rnf43, Smad4, Cdkn2a

Caption: Hypothetic pathways for IPMN initiation and progression to IPMC. In available murine models, KRAS appears critical to IPMN’s initiation in both the intestinal and gastric-PB pathways. The early association of KRAS and GNAS is supposed to correlate with the differentiation toward the intestinal subtype, associated to CDX2 expression and RNF43 alterations. In these lesions, GNAS signaling is supposed to drive carcinogenesis and induce a unique molecular program (in which KRAS mutations may be later selected against), leading to the occurrence of colloid type carcinomas with less aggressive features. Contrarily, other mutations such as PTEN or LKB1 (among others) might, in association with KRAS, induce the differentiation toward the non-intestinal pathway relying on a classical KRAS-driven carcinogenesis. Like cPDAC, common mutations such as TP53, CDKN2A, or SMAD4 accumulate during progression of these lesions, resulting in a tubular IPMC almost identical to cPDAC. GNAS mutations may occur also in this subset but at later stages, without taking over KRAS induced processes.
